Pathway figure: Utility of SIL metabolites in absolute quantification and flux analysis: (a) Representative mass spectrum of lactate derived from a flux experiment using [1, 2, 3–13C3]glucose and [13C1]lactate spiked into the extraction buffer
Paper: Measurement of metabolic fluxes using stable isotope tracers in whole animals and human patients. Julie A. Reisz, et al. Curr Opin Clin Nutr Metab Care. ;20(5):366-374. PMC5794022, FIGURE 5
Text mining of the figure suggests these Homo sapiens genes: ZAP70, SLC2A1

Caption: Utility of SIL metabolites in absolute quantification and flux analysis: (a) Representative mass spectrum of lactate derived from a flux experiment using [1, 2, 3–13C3]glucose and [13C1]lactate spiked into the extraction buffer. The peak area of the internal standard is corrected to reflect the 3.3% arising from the natural 13C abundance of 1.1% per carbon atom. (b) Lactate M+3 derives from glycolysis (green), whereas lactate M+2 derives from the PPP (red), where C1 is lost as CO2. (c) Lactate isotopologue distribution informs activation or suppression of metabolic pathways, here glycolysis and PPP. PPP, pentose phosphate pathway; SIL, stable isotope labeled.
